Current model of NLRP3 inflammasome activation in RPE
NLRP3 Inflammasome: Activation and Regulation in Age-Related Macular Degeneration. Jiangyuan Gao, et al. Mediators Inflamm. 2015;2015:690243. PMC4324923, F2

Current model of NLRP3 inflammasome activation in RPE. (1) Priming of the RPE by one of the following factors (LPS [], TNF-α [], IL-1α [], CEP [], and Aβ1-40 []) is needed in order to activate the NF-κB pathway, which can be specifically blocked by vinpocetine or BAY 11-7082 []. Intriguingly, DICER1 deficiency induced Alu RNA accumulation has also been demonstrated to prime NF-κB signaling, independent of toll-like receptors (TLRs) []. (2) Once the NF-κB pathway is active, it promotes the transcription of NLRP3 and pro-IL-1β. (3–7) For the production of mature IL-1β and IL-18; separate inflammasome components are assembled as a multiprotein complex triggered by one of the following mechanisms: K+ efflux via P2X7 receptor activation in response to extracellular ATP accumulation or intracellular Alu RNA [] (3); cytoplasmic cathepsin B release from destabilized phagolysosomes of lipofuscin/A2E [] (4); ROS overproduction caused by 4-HNE [] (5). Other NLRP3 inflammasome activation mechanisms that have been reported in immune cells but not validated in RPE cells are shown in red text and arrows. These include drusen components (C1q [] and fibrillar Aβ []) induced lysosomal damage (4), C3a triggered ATP efflux [], MAC formation [] (6), BRCC3-mediated deubiquitylation [], and LUBAC-mediated ubiquitylation [] (7). (8) Successful assembly of NLRP3 inflammasome triggers autoproteolysis of procaspase-1 into active caspase-1, which further oligomerizes to convert pro-IL-1β and pro-IL-18 into bioactive peptides. (9) The biological significance of NLRP3 inflammasome activation is to release active IL-1β and IL-18 into extracellular space through exocytosis. The secreted IL-1β will facilitate inflammation process in the tissue whereas IL-18 will either promote caspase-3 dependent RPE apoptosis via MyD88 signaling or suppress neovascular vessels growth in the choroid capillaries.

Possible Homo sapiens genes, matched automatically to the figure's text: BRCC3, NLRP3, IL16, MYD88, RPE, C3
